Putative carotenoid biosynthetic pathway gene cluster in R
Characterization of carotenoids in Rhodothermus marinus . Emanuel Y. C. Ron, et al. Microbiologyopen. 2018 Feb;7(1):e00536. PMC5822342, F5

Putative carotenoid biosynthetic pathway gene cluster in R. marinus DSM 4252T showing molecular structures and enzyme names. The steps are catalyzed by enzymes encoded by putative genes in the genome (CrtB, CrtI, CrtY, CrtO, and CruD)

Possible Homo sapiens genes, matched automatically to the figure's text: PTPN5
